A KEGG ortholog group

Pathways:
* Phagosome (map04145)
* Motor proteins (map04814)
* Amyotrophic lateral sclerosis (map05014)
* Huntington disease (map05016)
* Pathways of neurodegeneration - multiple diseases (map05022)
* Salmonella infection (map05132)

Functional classification:
* KEGG Orthology (KO) > Brite Hierarchies > Protein families: genetic information processing > Chromosome and associated proteins
* KEGG Orthology (KO) > Brite Hierarchies > Protein families: signaling and cellular processes > Cytoskeleton proteins
* Chromosome and associated proteins > Eukaryotic type > Centrosome formation proteins > Microtubules and associated factors > Dynactin complex
* Cytoskeleton proteins > Eukaryotic cytoskeleton proteins > Microtubules > Tubulin-binding proteins > Dynactins

Name of this ortholog: dynactin 3
KEGG ortholog K10425
Symbol: DCTN3

Genes in model organisms:
* Homo sapiens (human): DCTN3
* Mus musculus (house mouse): Dctn3
* Drosophila melanogaster (fruit fly): DCTN3-p24
* Rattus norvegicus (rat): Dctn3, Dctn3l1
* Danio rerio (zebrafish): dctn3

References:
* Karki S et al. Characterization of the p22 subunit of dynactin reveals the localization of cytoplasmic dynein and dynactin to the midbody of dividing cells. J Cell Biol 142:1023-34 (1998) PMID:9722614
